Regulator: bufexamac
Type: chemical
Organism: Homo sapiens
Identifier: CHEBI:31317

Targets:
- bufexamac (chemical) down-regulates the activity of HDAC10 by chemical inhibition. PMID 21258344
- bufexamac (chemical) down-regulates the activity of HDAC6 by chemical inhibition. PMID 21258344